Galactofuranan biosynthesis, decaprenyl phosphate + UDP-GlcNAc (+ dTDP-Rha/UDP-Galf) => GL-5
KEGG module M00888
Type: Pathway module

Reaction steps:
1) Decaprenol phosphate + UDP-N-acetyl-D-glucosamine => GlcNAc-pyrophosphoryldecaprenol. UDP-N-acetyl-D-glucosamine + Decaprenol phosphate <=> UMP + GlcNAc-pyrophosphoryldecaprenol (R12075, EC 2.7.8.35); catalysed by UDP-GlcNAc:undecaprenyl-phosphate/decaprenyl-phosphate GlcNAc-1-phosphate transferase (wecA, tagO, K02851). Genes: E. coli rfe.
2) GlcNAc-pyrophosphoryldecaprenol + dTDP-L-rhamnose => Rhamnosyl-N-acetyl-glucosaminyl-decaprenyl diphosphate. dTDP-L-rhamnose + GlcNAc-pyrophosphoryldecaprenol <=> dTDP + Rhamnosyl-N-acetyl-glucosaminyl-decaprenyl diphosphate (R12077, EC 2.4.1.289); catalysed by N-acetylglucosaminyl-diphospho-decaprenol L-rhamnosyltransferase (wbbL, K16870).
3) Rhamnosyl-N-acetyl-glucosaminyl-decaprenyl diphosphate + UDP-alpha-D-galactofuranose => Glycolipid 3. UDP-alpha-D-galactofuranose + Rhamnosyl-N-acetyl-glucosaminyl-decaprenyl diphosphate <=> UDP + Glycolipid 3 (R12078, EC 2.4.1.287); catalysed by rhamnopyranosyl-N-acetylglucosaminyl-diphospho-decaprenol beta-1,3/1,4-galactofuranosyltransferase (glft1, K16649).
4) Glycolipid 3 => Glycolipid 4. UDP-alpha-D-galactofuranose + Glycolipid 3 <=> UDP + Glycolipid 4 (R12079, EC 2.4.1.287); catalysed by rhamnopyranosyl-N-acetylglucosaminyl-diphospho-decaprenol beta-1,3/1,4-galactofuranosyltransferase (glft1, K16649).
5) Glycolipid 4 => Glycolipid 5. UDP-alpha-D-galactofuranose + Glycolipid 4 <=> UDP + Glycolipid 5 (R12080, EC 2.4.1.288); catalysed by galactofuranosylgalactofuranosylrhamnosyl-N-acetylglucosaminyl-diphospho-decaprenol beta-1,5/1,6-galactofuranosyltransferase (glft2, K16650).

Required orthologs, block by block:
1) UDP-GlcNAc:undecaprenyl-phosphate/decaprenyl-phosphate GlcNAc-1-phosphate transferase (wecA, tagO, K02851)
2) N-acetylglucosaminyl-diphospho-decaprenol L-rhamnosyltransferase (wbbL, K16870)
3) rhamnopyranosyl-N-acetylglucosaminyl-diphospho-decaprenol beta-1,3/1,4-galactofuranosyltransferase (glft1, K16649)
4) galactofuranosylgalactofuranosylrhamnosyl-N-acetylglucosaminyl-diphospho-decaprenol beta-1,5/1,6-galactofuranosyltransferase (glft2, K16650)

Logical definition:
K02851 K16870 K16649 K16650

Pathways:
* Arabinogalactan biosynthesis - Mycobacterium (map00572)
* Metabolic pathways (map01100)
